pio (ZFIN:ZDB-GENE-070117-2274)
Organism: Danio rerio
Type: Gene Ontology causal activity model

Annotated activities:
- ZDB-GENE-070117-2274 acts causally upstream of or within developmental pigmentation [mutant phenotype: PMID 9007256]